References for The Bis-IminoUrea (BIU) Famiily (TC 2.B.91)
==========================================================

Davis, J.T., P.A. Gale, and R. Quesada. (2020). Advances in anion transport and supramolecular medicinal chemistry. Chem Soc Rev. [Epub: Ahead of Print]
Saha, A., N. Akhtar, V. Kumar, S. Kumar, H.K. Srivastava, S. Kumar, and D. Manna. (2019). pH-Regulated anion transport activities of bis(iminourea) derivatives across the cell and vesicle membrane. Org Biomol Chem 17: 5779-5788.